Alkaloid Degradation (MetaCyc pathway class)

ModelSEED biochemistry holds 45 reactions in this class.

Broader classes: Nitrogen Containing Secondary Compound Degradation; Secondary Metabolite Degradation; Degradation/Utilization/Assimilation

Narrower classes: Caffeine Degradation

Pathways whose reactions all fall in this class (7):
- betanidin degradation (1 reactions)
- caffeine degradation I (main, plants) (3 reactions)
- caffeine degradation II (4 reactions)
- caffeine degradation III (bacteria, via demethylation) (13 reactions)
- caffeine degradation IV (bacteria, via demethylation and oxidation) (16 reactions)
- caffeine degradation V (bacteria, via trimethylurate) (10 reactions)
- theophylline degradation (13 reactions)